# Sterol 3-beta-D-glucoside
KEGG compound C03641

## Properties
- Formula: C23H38O6
- Exact mass: 410.2668
- Mol weight: 410.54

## Reactions
- UDP-glucose + Sterol <=> UDP + Sterol 3-beta-D-glucoside (R02113, EC 2.4.1.173)

## Classification
- Glycosides > O-glycosides > Saponins > Steroid

## Cross-references
- PubChem: 6423
- NIKKAJI: J2.743.779F
